Organism: Homo sapiens

Regulation collected from pathway and interaction resources:
- [this gene product] ([this gene product]) activates [this gene product] [HINT, Kinexus, PhosphoSite, SIGNOR, dbPTM, iPTMnet, phosphoELM; PMID 15197186, 30108113, 15037617, 16314523]
- STK24 (Serine/threonine-protein kinase 24) activates [this gene product] [HPRD, PhosphoPoint, PhosphoSite, RLIMS-P, SIGNOR, Sparser, dbPTM, iPTMnet, phosphoELM; PMID 16314523, 15037617]
- ATM (Serine-protein kinase ATM) acts on [this gene product] [SPIKE; PMID 17525332]
- STK3 (Serine/threonine-protein kinase 3) acts on [this gene product] [Kinexus; PMID 15037617]
- TRIM27 (Zinc finger protein RFP) activates [this gene product] [SIGNOR; PMID 35670107]
- AR (Androgen receptor) regulates transcription of [this gene product] [HTRIdb; PMID 20610535]
- FOXP3 (Forkhead box protein P3) regulates transcription of [this gene product] [HTRIdb; PMID 20554955]
- STAT6 (Signal transducer and activator of transcription 6) regulates transcription of [this gene product] [PAZAR; PMID 21828071]
- Ubiquitination at Lys73 by TRIM27 [SIGNOR; PMID 35670107]
- Ubiquitination at Lys119 by TRIM27 [SIGNOR; PMID 35670107]
- Phosphorylation at Ser282 by [this gene product] [HPRD, KEA, PhosphoSite, SIGNOR, phosphoELM; PMID 15037617, 16314523]; STK24 [KEA; PMID 15037617, 16314523]
- Phosphorylation at Thr442 by STK24 [PhosphoSite, RLIMS-P, SIGNOR, Sparser, dbPTM, phosphoELM; PMID 16314523, 15037617]; STK3 [KEA; PMID 15037617]
- Binding partners, no direction known: CDC37 [HINT, IntAct, Lit-BM-17; PMID 24366813, 30108113, 25036637]; MOB1A [HINT, IntAct, SPIKE; PMID 15197186, 17353931, 24366813, 25852190, 28947795, 33961781, 35271311, 17145710]; MOB2 [HINT, IntAct; PMID 24366813, 25852190, 30108113, 33961781, 35271311, 32296183]

Intercellular roles and location: intracellular, receptor

Target: STK38L
Identifier: Q9Y2H1
Protein name: Serine/threonine-protein kinase 38-like